Pathway: 7,8-dihydroneopterin triphosphate biosynthesis
Organism: Blochmanniella floridana

Class: Cofactor biosynthesis

Sub-pathway: 7,8-dihydroneopterin triphosphate from GTP
Step 1 of 1: GTP cyclohydrolase 1, gene folE (Bfl472), UniProt Q7VRX3, EC 3.5.4.16
  GTP + H2O = 7,8-dihydroneopterin 3'-triphosphate + formate + H(+) [RHEA:17473]
  Evidence for the pathway: by sequence model
